ferric sulfate
Rattus norvegicus, Comparative Toxicogenomics Database, MeSH C024823

Ferric sulfate results in increased activity of protein:
- Got1, Gpt (PMID 16956363)

Interactions in context:
- Capsaicin inhibits the reaction [ferric sulfate results in increased activity of GOT1 protein] (PMID 16956363)
- Curcumin inhibits the reaction [ferric sulfate results in increased activity of GOT1 protein] (PMID 16956363)
- Capsaicin inhibits the reaction [ferric sulfate results in increased activity of GPT protein] (PMID 16956363)
- Curcumin inhibits the reaction [ferric sulfate results in increased activity of GPT protein] (PMID 16956363)

Effects on cell and tissue processes:
- [Rutin co-treated with ferric sulfate] inhibits the reaction [Asbestos, Serpentine results in increased cell death], in Peritoneum, Macrophages (PMID 11361008)
